Possible Homo sapiens genes, matched automatically to the figure's text: CD44, TLR4, STAT3, FUT8

Caption: Correlations of microbiome and different cancers. Hepatic cancer: Hepatic cancer is linked to Helicobacter pylori, which is widely acknowledged as a key factor in the onset of distal gastric cancer and gastric mucosal lymphoma. Gastric cancer: Two metabolites produced by P. gingivalis, acetaldehyde and butyric acid, can induce cancer development. Acetaldehyde, a byproduct of ethanol metabolism, induces DNA damage and mutations while promoting the proliferation of epithelial cells. Colorectal cancer: The influence of MiR-181a-5p extends to multiple tumor attributes, encompassing cell growth, metastatic behavior, angiogenesis, the transition from epithelial to mesenchymal states, and the regulation of autophagy. Extracellular vesicles containing miR-181a-5p are discharged by colorectal cancer cells, triggering IL-6/STAT3 signaling in hepatic stellate cells. Changes in the tumor microenvironment and the formation of liver metastases occur when CRC cells and hepatic stellate cells interact. Microbes produce lactate that binds to GPR81 on cervical squamous cells, activating the Wnt/β-catenin signaling pathway. This process boosts the expression of Fut8, which encodes α-1,6 fucosyltransferase, thereby halting the progression of cervical cancer. Wnt signaling leads to the stabilization of β-catenin, facilitating its translocation into the nucleus. When nuclear β-catenin interacts with Tcf, it triggers the expression of Wnt target genes, which play a crucial role in governing stem cell behavior and tumor formation. In the absence of Wnt signaling, β-catenin undergoes continuous degradation. This figure was generated using BioRender software version 04
Paper: Microbial Metabolite Effects on Vasculogenic Mimicry in Metastatic Cancers. Mohammad Kamalabadi Farahani, et al. Cells. 2025 Jun;14(11). PMC12153797, F3
Pathway figure: Correlations of microbiome and different cancers
